MAGED1: innate immunity interactions
Curated in InnateDB. Organism: Homo sapiens.

- Complex of 15 interactors (physical association). anti tag coimmunoprecipitation, epithelial cell, embryonic kidney cell line, PMID 21903422
- Complex of 19 interactors (physical association). anti tag coimmunoprecipitation, epithelial cell, embryonic kidney cell line, PMID 21903422